One subsystem of OptFlux repository model iFap484, a genome-scale metabolic model of Faecalibacterium prausnitzii: 1 reaction.

reaction | equation | compartment | EC | gene rule | PMID
Phosphonate transport via diffusion (extracellular to periplasm) | Phosphonate_H3O3P [boundary] ⇌ Phosphonate_H3O3P [extraorganism] | several | - | - | -

Subsystem: Phosphonate/Exchange